# SUMO1
Type: protein
Organism: Homo sapiens
Identifier: P63165
Protein name: Small ubiquitin-related modifier 1

Curated causal relations that act on it:
- BCL6 (B-cell lymphoma 6 protein) represses the expression of SUMO1 by transcriptional regulation (indirect).
  Evidence (PMID 22723377; Homo sapiens, HT-29 cell): QPCR analysis of the resulting gene expression levels identified three genes that were affected in opposite sense by the downregulation of either BCL-6 or STAT5, namely cyclin D2 (CCND2), cyclin-dependent kinase inhibitor p15INK4B (CDKN2B), and SUMO1